Major metabolic pathways
Cellular Metabolism in Lung Health and Disease. Gang Liu, et al. Annu Rev Physiol. ;81:403-428. PMC6853603, F1

Major metabolic pathways. Glycolysis is a 10-step reaction that converts glucose into pyruvate; pyruvate is then converted into lactate or enters the tricarboxylic acid (TCA) cycle as acetyl-CoA to yield NADH and FADH2. NADH and FADH2 are used by the electron transport chain (ETC) to generate ATP. Metabolic intermediates derived from glycolysis can also be diverted to the pentose phosphate pathway (PPP) to generate NADPH and ribose-5-phosphate. Fatty acid synthesis occurs in the endoplasmic reticulum and requires both NADPH and ATP from other metabolic pathways. During periods of energy deprivation, fatty acids are metabolized in mitochondria via β-oxidation, yielding large amounts of NADH and FADH2 for ATP synthesis in the ETC.
